Ortholog: hexose oxidase
KEGG ortholog K21840
Symbol: HOX
EC: 1.1.3.5

Reactions catalysed:
- beta-D-Glucose + Oxygen <=> D-Glucono-1,5-lactone + Hydrogen peroxide (R01522)

Pathways:
- Pentose phosphate pathway (map00030)
- Metabolic pathways (map01100)
- Microbial metabolism in diverse environments (map01120)

Functional classification:
- Enzymes > 1. Oxidoreductases > 1.1  Acting on the CH-OH group of donors > 1.1.3  With oxygen as acceptor > 1.1.3.5  hexose oxidase

Cross-references:
- GO: 0047979

References:
- Hansen OC and Stougaard P. Hexose oxidase from the red alga Chondrus crispus. Purification, molecular cloning, and expression in Pichia pastoris. J Biol Chem 272:11581-7 (1997) PMID:9111074
